MNXR176527: [Co(II) dimethylamine-specific corrinoid protein] reductase

Reaction: a reduced two electron carrier (MNXM36) + ATP (MNXM3) + Co2-MtbC-Proteins (MNXM731331) = ADP (MNXM40333) + a [Co(I) dimethylamine-specific corrinoid protein] (MNXM8885) + Acceptor (MNXM8975) + phosphate (MNXM9)
Not balanced or not checked.

The same reaction in each source database:
- ModelSEED rxn23246 ([Co(II) dimethylamine-specific corrinoid protein] reductase; RXN-12916.c): ATP + Co2-MtbC-Proteins + Donor-H2 = ADP + Phosphate + Acceptor + MtbC-Proteins
